Left side:
- L-threonine [L-threonine zwitterion] (inside): CHEBI:57926; formula C4H9NO3, charge 0; SMILES C[C@@H](O)[C@H]([NH3+])C(=O)[O-]
Right side:
- L-threonine [L-threonine zwitterion] (outside): CHEBI:57926; formula C4H9NO3, charge 0; SMILES C[C@@H](O)[C@H]([NH3+])C(=O)[O-]
Reaction SMILES (left to right): C[C@@H](O)[C@H]([NH3+])C(=O)[O-]>>C[C@@H](O)[C@H]([NH3+])C(=O)[O-]
Status: approved, transport across a membrane, chemically balanced.

Enzymes curated in Swiss-Prot (3 proteins, 3 organisms):
- Ancylobacter novellus (strain ATCC 8093 / DSM 506 / JCM 20403 / CCM 1077 / IAM 12100 / NBRC 12443 / NCIMB 10456) (Starkeya novella): yddG, Aromatic amino acid exporter YddG (D7A5Q8; curator inference; PMID:27281193)
- Arabidopsis thaliana (Mouse-ear cress): CAT2, Cationic amino acid transporter 2, vacuolar (Q9ASS7; physiological direction right-to-left; curator inference; PMID:24709150)
- Escherichia coli (strain K12): yddG, Aromatic amino acid exporter YddG (P46136; curator inference; PMID:27281193)

Literature: PMID:10863037

These participants make up RHEA:35019: L-threonine(in) = L-threonine(out)
Cross-references: Reactome R-HSA-352191.4; Reactome R-HSA-376200.3
